A lipid-related gene of Macaca mulatta (LIPID MAPS Proteome Database).

Summary: human homolog interacts with thyroid hormone receptor binding protein; plays a role in transcriptional coactivation [RGD, Feb 2006]
GO function: nucleic acid binding (IEA); nucleotide binding (IEA)
Domains: Nucleotide-binding alpha-beta plait domain; RNA recognition motif domain

Together, these records describe Rbm14, RNA binding motif protein 14 (Macaca mulatta).